2-amino-5-methyl-muconate (cpd25583) in ModelSEED biochemistry

formula C7H8NO4, charge -1, mass 171.0; SMILES C/C(=C\C=C(/[NH3+])C(=O)[O-])C(=O)[O-]; InChIKey GGEDKFZSIJEMTA-HZDAAVBUSA-M

Synonyms: (2Z,4E)-2-amino-5-methyl-muconate; (2Z,4E)-2-amino-5-methyl-muconic acid; 2-amino-5-methyl-muconic acid

MetaCyc CPD-9150

Formed in:
- H2O + NAD + 2-amino-5-methyl-muconate semialdehyde => NADH + 2 H+ + 2-amino-5-methyl-muconate (rxn25178)
Consumed in:
- H2O + 2-amino-5-methyl-muconate => NH3 + 2-Oxo-5-methyl-cis-muconate (rxn25187)